3-Hydroxy-L-phenylalanine (cpd31366) in ModelSEED biochemistry

formula C9H11NO3, charge 0, mass 181.0739; SMILES [NH3+][C@@H](Cc1cccc(O)c1)C(=O)[O-]; InChIKey JZKXXXDKRQWDET-QMMMGPOBSA-N

Synonyms: (2S)-2-ammonio-3-(3-hydroxyphenyl)propanoate; 2-amino-3-(3-hydroxyphenyl)propanoic acid; 3-(3-hydroxyphenyl)-L-alanine; 3-(m-hydroxyphenyl)-L-alanine; 3-Tyrosine; 3-hydroxy-L-phenylalanine zwitterion; L-m-tyrosine; L-meta-tyrosine

KEGG C20807; MetaCyc CPD-14541; ChEBI 78290

Formed in:
- O2 + L-Phenylalanine + Tetrahydrobiopterin => 4a-Hydroxytetrahydrobiopterin + 3-Hydroxy-L-phenylalanine (rxn40463, EC 1.14.16.7)
- O2 + L-Phenylalanine + Tetrahydrobiopterin => 4alpha-hydroxy-5,6,7,8-tetrahydrobiopterin + 3-Hydroxy-L-phenylalanine (rxn43390, EC 1.14.16.7)
- O2 + L-Phenylalanine + Tetrahydropteridine <=> 3-Hydroxy-L-phenylalanine + a 4a-hydroxytetrahydropteridine (rxn60275)
Consumed in:
- 2-Oxoglutarate + 3-Hydroxy-L-phenylalanine <=> L-Glutamate + 3-(3-hydroxyphenyl)pyruvate (rxn56254)